Relations of Homo sapiens DLG1 in PathBank, through Pathway Commons
These relations were computed from reaction records, so a cited paper may support only one of the underlying steps.

DLG1 catalyses a step that follows the step catalysed by SLC12A1.
DLG1 catalyses a step that precedes the step catalysed by SLC12A1.